NO
Type: inorganic, approved drug

Targets:
1. Guanylyl cyclase, α1β1 [GUCY1A1|GUCY1B1] (activator, activation, selective; human)
2. K2P16.1 [KCNK16] (activator; human; PMID 11263999)
3. K2P17.1 [KCNK17] (activator; human; PMID 15513946)